EC 3.6.1.66: XTP/dITP diphosphatase (BRENDA)
Reaction: dITP + H2O = dIMP + diphosphate
Class: Hydrolases > Acting on acid anhydrides > In phosphorus-containing anhydrides
Synonyms: Af2237, Ec197, hypoxanthine/xanthine dNTP pyrophosphatase, Mj0226
KEGG pathways: Drug metabolism - other enzymes; Purine metabolism
BRENDA pathways: non-pathway related

Protein in Methanocaldococcus jannaschii: MJ0226 (Q57679) [Chung 2001, Hwang 1999]
Natural substrates and products in Methanocaldococcus jannaschii: dITP + H2O -> dIMP + diphosphate (the enzyme hydrolyzes the non-canonical nucleotides, dITP and XTP and may have a major role in preventing mutations caused by incorporation of dITP and XTP formed spontaneously in the nucleotide pool into DNA) [Chung 2001]; XTP + H2O -> XMP + diphosphate (the enzyme hydrolyzes the non-canonical nucleotides, dITP and XTP and may have a major role in preventing mutations caused by incorporation of dITP and XTP formed spontaneously in the nucleotide pool into DNA) [Chung 2001]
Substrates and products in Methanocaldococcus jannaschii: dITP + H2O -> dIMP + diphosphate (i.e. 2'-deoxyinosine 5'-triphosphate) [Chung 2001]; ITP + H2O -> IMP + diphosphate [Chung 2001]; catalytic efficiency (kcat/Km) is less than 1% compared to dITP or XTP with the following substrates: dGTP, GTP, dATP, dCTP, dTTP, dUTP, 8-oxo-dGTP. Neither endonuclease nor 3'-exonuclease activities were detected in this protein [Chung 2001]; XTP + H2O -> XMP + diphosphate [Chung 2001, Hwang 1999]; ITP + H2O -> IMP + diphosphate (catalytic efficiency (kcat/Km) is about 60% compared to the catalytic efficiency of XTP) [Hwang 1999]; catalytic efficiency (kcat/Km) for GTP, dGTP, ATP, CTP or TTP is less than 1% compared to the catalytic efficiency of XTP [Hwang 1999]
Metals and ions in Methanocaldococcus jannaschii: Mg2+ (the enzyme requires a divalent cation. Mg2+ is required for optimal activity, with Mn2+, Zn2+ and Ni2+ supporting less than 50% of the maximum rate) [Chung 2001]; Ni2+ (the enzyme requires a divalent cation. Mg2+ is required for optimal activity, with Mn2+, Zn2+ and Ni2+ supporting less than 50% of the maximum rate) [Chung 2001]; Zn2+ (the enzyme requires a divalent cation. Mg2+ is required for optimal activity, with Mn2+, Zn2+ and Ni2+ supporting less than 50% of the maximum rate) [Chung 2001]; Mg2+ (NTPase activities are most efficient in the presence of either Mg2+ or Mn2+ at 80°C) [Hwang 1999]; Mn2+ (NTPase activities are most efficient in the presence of either Mg2+ or Mn2+ at 80°C) [Hwang 1999]
KM in Methanocaldococcus jannaschii: 0.22 mM for XTP (pH 10.5, 80°C) [Chung 2001]; 0.24 mM for ITP (pH 10.5, 80°C) [Chung 2001]; 0.25 mM for dITP (pH 10.5, 80°C) [Chung 2001]; 0.1 mM for XTP (pH 7.6, 80°C) [Hwang 1999]; 0.15 mM for ITP (pH 7.6, 80°C) [Hwang 1999]
kcat in Methanocaldococcus jannaschii: 152.4 s-1 for dITP (pH 10.5, 80°C) [Chung 2001]; 155.8 s-1 for ITP (pH 10.5, 80°C) [Chung 2001]; 176.4 s-1 for XTP (pH 10.5, 80°C) [Chung 2001]; 911.7 s-1 for ITP (pH 7.6, 80°C) [Hwang 1999]; 1009 s-1 for XTP (pH 7.6, 80°C) [Hwang 1999]
kcat/KM in Methanocaldococcus jannaschii: 609.8 mM-1 s-1 for dITP (pH 10.5, 80°C) [Chung 2001]; 649.1 mM-1 s-1 for ITP (pH 10.5, 80°C) [Chung 2001]; 801.8 mM-1 s-1 for XTP (pH 10.5, 80°C) [Chung 2001]; 5998 mM-1 s-1 for ITP (pH 7.6, 80°C) [Hwang 1999]; 10200 mM-1 s-1 for XTP (pH 7.6, 80°C) [Hwang 1999]
Function in Methanocaldococcus jannaschii: physiological function (the enzyme hydrolyzes the non-canonical nucleotides, dITP and XTP and may have a major role in preventing mutations caused by incorporation of dITP and XTP formed spontaneously in the nucleotide pool into DNA) [Chung 2001]
Subunits in Methanocaldococcus jannaschii: homodimer [Hwang 1999]
pH optimum in Methanocaldococcus jannaschii: 10.5 (assay at) [Chung 2001]; 7.6 (assay at) [Hwang 1999]
Temperature optimum in Methanocaldococcus jannaschii: 80 °C [Chung 2001]; 80 °C (assay at) [Hwang 1999]
Temperature range in Methanocaldococcus jannaschii: 30-90 °C (30°C: about 20% of maximal activity, 90°C: 90% of maximal activity) [Chung 2001]
Thermal stability in Methanocaldococcus jannaschii: thermostability is highest near 300 mM NaCl [Chung 2001]; 83 °C (irreversible denaturation above) [Chung 2001]
Crystal structure in Methanocaldococcus jannaschii: crystals are grown by hanging-drop vapor diffusion method, the crystal structure of the protein is determined at 2.2 A resolution [Hwang 1999]
Cloning in Methanocaldococcus jannaschii: expression in Escherichia coli [Hwang 1999]
Names used in Methanocaldococcus jannaschii: hypoxanthine/xanthine dNTP pyrophosphatase [Chung 2001]; Mj0226 [Chung 2001]; Mj0226 (locus name) [Hwang 1999]

Protein in Thermotoga maritima: TM_0159 (Q9WY06) [Awwad 2013]
Substrates and products in Thermotoga maritima: dITP + H2O -> dTDP + phosphate (ITP and dITP are slightly preferred over XTP) [Awwad 2013]; ITP + H2O -> IDP + phosphate (ITP and dITP are slightly preferred over XTP) [Awwad 2013]; XTP + H2O -> XDP + phosphate (ITP and dITP are slightly preferred over XTP) [Awwad 2013]
Metals and ions in Thermotoga maritima: Mg2+ (absolute requirement for Mg2+. At 10 mM Mg2+ concentration, the enzyme reaches a plateau of optimum activity. Other divalent and monovalent cations barely support the catalytic activity of TM0159. Samples containing up to 100 mM Mn2+, Zn2+, Co2+, Cu2+, Na+, K+ or Li+ show less than 10% of the activity measured at 10 mM Mg2+) [Awwad 2013]
KM in Thermotoga maritima: 0.06 mM for ITP (pH 9.0, 50°C) [Awwad 2013]; 0.07 mM for dITP (pH 9.0, 50°C) [Awwad 2013]; 0.11 mM for XTP (pH 9.0, 50°C) [Awwad 2013]; 0.45 mM for dITP (pH 9.0, 80°C) [Awwad 2013]; 0.51 mM for ITP (pH 9.0, 80°C) [Awwad 2013]; 1.69 mM for XTP (pH 9.0, 80°C) [Awwad 2013]
kcat in Thermotoga maritima: 2.7 s-1 for XTP (pH 9.0, 50°C) [Awwad 2013]; 3.9 s-1 for ITP (pH 9.0, 50°C) [Awwad 2013]; 5.46 s-1 for dITP (pH 9.0, 50°C) [Awwad 2013]; 13.87 s-1 for ITP (pH 9.0, 80°C) [Awwad 2013]; 18.68 s-1 for dITP (pH 9.0, 80°C) [Awwad 2013]; 22.08 s-1 for XTP (pH 9.0, 80°C) [Awwad 2013]
kcat/KM in Thermotoga maritima: 13.1 mM-1 s-1 for XTP (pH 9.0, 80°C) [Awwad 2013]; 24.5 mM-1 s-1 for XTP (pH 9.0, 50°C) [Awwad 2013]; 27.2 mM-1 s-1 for ITP (pH 9.0, 80°C) [Awwad 2013]; 41.5 mM-1 s-1 for dITP (pH 9.0, 80°C) [Awwad 2013]; 65 mM-1 s-1 for ITP (pH 9.0, 50°C) [Awwad 2013]; 78 mM-1 s-1 for dITP (pH 9.0, 50°C) [Awwad 2013]
Subunits in Thermotoga maritima: tetramer (crystal structure shows a tetramer with two possible dimer interfaces) [Awwad 2013]
pH range in Thermotoga maritima: 9 (preference for alkaline conditions) [Awwad 2013]
Temperature range in Thermotoga maritima: 22 °C (no significant activity is detected at room temperature) [Awwad 2013]; 50-80 °C (assay at) [Awwad 2013]
Crystal structure in Thermotoga maritima: protein X-ray structure of the enzyme with bound IMP is obtained at 2.15 A resolution and compare it with structures of unliganded TM0159 and other noncanonical NTPases [Awwad 2013]
Names used in Thermotoga maritima: TM0159 [Awwad 2013]

Protein in Homo sapiens: ITPA (Q9BY32) [Dushanov 2019]; studied in [Yoneshima 2016]
Natural substrates and products in Homo sapiens: dITP + H2O -> dIMP + diphosphate [Dushanov 2019, Yoneshima 2016]; dXTP + H2O -> dXMP + diphosphate [Dushanov 2019]; ITP + H2O -> IMP + diphosphate [Dushanov 2019, Yoneshima 2016]; XTP + H2O -> XMP + diphosphate [Dushanov 2019]
Metals and ions in Homo sapiens: Mg2+ (contains Mg2+) [Dushanov 2019]
Function in Homo sapiens: malfunction (enzyme deficiency results in cell growth suppression and DNA instability. Both growth suppression and accumulation of single-strand breaks in nuclear DNA of enzyme-deficient cells depended on MLH1/PMS2) [Yoneshima 2016]
Localisation in Homo sapiens: nucleus [Yoneshima 2016]
Source tissue in Homo sapiens: GM01617 cell [Yoneshima 2016]; H-414 cell [Yoneshima 2016]; HCT-116 cell [Yoneshima 2016]; HeLa cell [Yoneshima 2016]; IMR-90 cell [Yoneshima 2016]; WI-38 cell [Yoneshima 2016]
Variants in Homo sapiens: P32T (inactive) [Dushanov 2019]
Subunits in Homo sapiens: homodimer [Dushanov 2019]; x * 20000, SDS-PAGE [Yoneshima 2016]
Names used in Homo sapiens: inosine triphosphate pyrophosphatase [Dushanov 2019]; ITPA [Dushanov 2019, Yoneshima 2016]; inosine triphosphatase [Yoneshima 2016]

Protein in Mus musculus: studied in [Yoneshima 2016]
Natural substrates and products in Mus musculus: dITP + H2O -> dIMP + diphosphate [Yoneshima 2016]; ITP + H2O -> IMP + diphosphate [Yoneshima 2016]
Function in Mus musculus: malfunction (enzyme deficiency results in cell growth suppression and DNA instability. Both growth suppression and accumulation of single-strand breaks in nuclear DNA of enzyme-deficient cells depended on MLH1/PMS2) [Yoneshima 2016]
Localisation in Mus musculus: nucleus [Yoneshima 2016]
Source tissue in Mus musculus: MEF cell [Yoneshima 2016]
Subunits in Mus musculus: x * 20000, SDS-PAGE [Yoneshima 2016]
Names used in Mus musculus: inosine triphosphatase [Yoneshima 2016]; ITPA [Yoneshima 2016]

Protein in Methanocaldococcus jannaschii DSM 2661: MJ0226 (Q57679) [Chung 2001, Hwang 1999]
Natural substrates and products in Methanocaldococcus jannaschii DSM 2661: dITP + H2O -> dIMP + diphosphate (the enzyme hydrolyzes the non-canonical nucleotides, dITP and XTP and may have a major role in preventing mutations caused by incorporation of dITP and XTP formed spontaneously in the nucleotide pool into DNA) [Chung 2001]
Substrates and products in Methanocaldococcus jannaschii DSM 2661: dITP + H2O -> dIMP + diphosphate (i.e. 2'-deoxyinosine 5'-triphosphate) [Chung 2001]; ITP + H2O -> IMP + diphosphate [Chung 2001]; catalytic efficiency (kcat/Km) is less than 1% compared to dITP or XTP with the following substrates: dGTP, GTP, dATP, dCTP, dTTP, dUTP, 8-oxo-dGTP. Neither endonuclease nor 3'-exonuclease activities were detected in this protein [Chung 2001]; XTP + H2O -> XMP + diphosphate [Chung 2001, Hwang 1999]; ITP + H2O -> IMP + diphosphate (catalytic efficiency (kcat/Km) is about 60% compared to the catalytic efficiency of XTP) [Hwang 1999]; catalytic efficiency (kcat/Km) for GTP, dGTP, ATP, CTP or TTP is less than 1% compared to the catalytic efficiency of XTP [Hwang 1999]

Protein in Archaeoglobus fulgidus: AF_2237 (O28046) [Chung 2001]
Substrates and products in Archaeoglobus fulgidus: dITP + H2O -> dIMP + diphosphate [Chung 2001]; reaction rate is less than 1% compared to dITP or XTP with the following substrates: dGTP, dATP, dCTP, dTTP, dUTP [Chung 2001]; XTP + H2O -> XMP + diphosphate [Chung 2001]
pH optimum in Archaeoglobus fulgidus: 10.5 (assay at) [Chung 2001]
Temperature optimum in Archaeoglobus fulgidus: 80 °C [Chung 2001]
Names used in Archaeoglobus fulgidus: Af2237 [Chung 2001]

Protein in Escherichia coli: studied in [Chung 2001]
Substrates and products in Escherichia coli: dITP + H2O -> dIMP + diphosphate [Chung 2001]; reaction rate is less than 2% compared to dITP or XTP with the following substrates: dGTP, dATP, dCTP, dTTP, dUTP [Chung 2001]; XTP + H2O -> XMP + diphosphate [Chung 2001]
pH optimum in Escherichia coli: 10.5 (assay at) [Chung 2001]
Temperature optimum in Escherichia coli: 37 °C [Chung 2001]
Names used in Escherichia coli: Ec197 [Chung 2001]

Protein in Pyrococcus horikoshii: PH1917 (O59580) [Lokanath 2008]
Crystal structure in Pyrococcus horikoshii: oil microbatch method. High resolution crystal structures of the enzyme in two unliganded forms and in three liganded forms with the substrate ITP, the product IMP and the divalent cation Mn2+ are determined. Based on these structures, a mechanism of the divalent cation-dependent ITP hydrolysis is proposed [Lokanath 2008]
Names used in Pyrococcus horikoshii: dITP/XTP pyrophosphatase [Lokanath 2008]; PH1917 [Lokanath 2008]

Protein in Thermotoga maritima DSM 3109: TM_0159 (Q9WY06) [Awwad 2013]
Substrates and products in Thermotoga maritima DSM 3109: dITP + H2O -> dTDP + phosphate (ITP and dITP are slightly preferred over XTP) [Awwad 2013]; ITP + H2O -> IDP + phosphate (ITP and dITP are slightly preferred over XTP) [Awwad 2013]; XTP + H2O -> XDP + phosphate (ITP and dITP are slightly preferred over XTP) [Awwad 2013]

Protein in Pyrococcus horikoshii OT-3: PH1917 (O59580) [Lokanath 2008]

References:
[Chung 2001] Chung, J.H.; Back, J.H.; Park, Y.I.; Han, Y.S. Biochemical characterization of a novel hypoxanthine/xanthine dNTP pyrophosphatase from Methanococcus jannaschii (2001), Nucleic Acids Res., 29, 3099-3107.
[Hwang 1999] Hwang, K.Y. Chung, J.H.; Kim, S.H.; Han, Y.S.; Cho, Y. Structure-based identification of a novel NTPase from Methanococcus jannaschii (1999), Nat. Struct. Biol., 6, 691-696.
[Lokanath 2008] Lokanath, N.; Pampa, K.; Takio, K.; Kunishima, N. Structures of dimeric nonstandard nucleotide triphosphate pyrophosphatase from Pyrococcus horikoshii OT3 functional significance of interprotomer conformational changes (2008), J. Mol. Biol., 375, 1013-1025 .
[Awwad 2013] Awwad, K.; Desai, A.; Smith, C.; Sommerhalter, M. Structural and functional characterization of a noncanonical nucleoside triphosphate pyrophosphatase from Thermotoga maritima (2013), Acta Crystallogr. Sect. D, 69, 184-193 .
[Dushanov 2019] Dushanov, E.; Koltovaya, N. Effect of substitution pro32Thr on the interaction between dimer subunits of human phosphatase ITPA (2019), Curr. Enzyme Inhib., 15, 46-54 .
[Yoneshima 2016] Yoneshima, Y.; Abolhassani, N.; Iyama, T.; Sakumi, K.; Shiomi, N.; Mori, M.; Shiomi, T.; Noda, T.; Tsuchimoto, D.; Nakabeppu, Y. Deoxyinosine triphosphate induces MLH1/PMS2- and p53-dependent cell growth arrest and DNA instability in mammalian cells (2016), Sci. Rep., 6, 32849 .